Disease: Kleefstra syndrome
KEGG disease H00907
Also called: Chromosome 9q34.3 deletion syndrome; 9q Subtelomeric deletion syndrome
Category: Congenital malformation

Kleefstra syndrome (KLEFS), also known as the 9q subtelomeric deletion syndrome is characterized by intellectual disability, childhood hypotonia, and distinctive facial features. About 75% of Kleefstra syndrome is caused by microdeletion of 9q34.3 and 25% by intragenic EHMT1 mutation. Recently, a few patients with loss of function mutations affecting the histone methyltransferase KMT2C were reported.

## Genes
- (KLEFS1) EHMT1 (euchromatic histone lysine methyltransferase 1)
- (KLEFS2) KMT2C (lysine methyltransferase 2C)

## Pathways
- Lysine degradation (hsa00310)

## Networks
- Epigenetic regulation by Polycomb complexes (nt06523)

## Classification
- Human diseases in ICD-11 classification > 20 Developmental anomalies > Multiple developmental anomalies or syndromes > LD2F  Syndromes with multiple structural anomalies, without predominant body system involvement
- Pathway-based classification of diseases > Cellular process > nt06523  Epigenetic regulation by Polycomb complexes

## Cross-references
- ICD-11: LD2F.1Y
- MeSH: C563043
- OMIM: 610253 617768

## References
- Verhoeven WM et al. Kleefstra syndrome in three adult patients: further delineation of the behavioral and neurological phenotype shows aspects of a neurodegenerative course. Am J Med Genet A 155A:2409-15 (2011) doi:10.1002/ajmg.a.34186
- Kleefstra T et al. Kleefstra Syndrome GeneReviews (1993)
- Koemans TS et al. Functional convergence of histone methyltransferases EHMT1 and KMT2C involved in intellectual disability and autism spectrum disorder. PLoS Genet 13:e1006864 (2017) doi:10.1371/journal.pgen.1006864
